Relations of Homo sapiens USF1 in PhosphoSitePlus, through Pathway Commons

USF1 has its phosphorylation controlled by GSK3B [PMID 11532965, 16622840, 19389701, 21873430, 21983960, 23186163 and 6 more]; MAPK14 [PMID 11532965, 16622840, 19389701, 21873430]; PRKDC [PMID 23219531].